Reactions and enzymes of one metabolic pathway
1. isobutyryl-CoA + malonyl-[acyl-carrier protein] = 3-oxo-4-methyl-pentanoyl-[acyl-carrier protein] + CoA + CO2
   enzyme: beta-ketoacyl-[acyl-carrier-protein] synthase III (EC 2.3.1.180) [Escherichia coli K-12 fabH; Arabidopsis thaliana At1g62640; Bacillus subtilis subsp. subtilis str. 168 fabHA, fabHB]; branched-chain beta-ketoacyl-[acyl-carrier-protein] synthase (EC 2.3.1.300) [Bacillus subtilis subsp. subtilis str. 168 fabHA, fabHB]
   note: natural substrates
   ids: MetaCyc RXN-21611; BRENDA BR53228,BS380632
2. L-valine + 2-oxoglutarate = 3-methyl-2-oxobutanoate + L-glutamate
   enzyme: 2-aminoadipate transaminase (EC 2.6.1.39) [Homo sapiens AADAT; Mus musculus Aadat; Saccharomyces cerevisiae S288C ARO8]; branched-chain-amino-acid transaminase (EC 2.6.1.42) [Homo sapiens BCAT1, BCAT2; Mus musculus Bcat1, Bcat2; Saccharomyces cerevisiae S288C BAT1, BAT2; Escherichia coli K-12 ilvE; Arabidopsis thaliana BCAT1, BCAT2, BCAT3, BCAT5, BCAT6; Bacillus subtilis subsp. subtilis str. 168 ilvE, ilvK]; leucine transaminase (EC 2.6.1.6); valine-pyruvate transaminase (EC 2.6.1.66) [Escherichia coli K-12 avtA]; (R)-amine:2-oxo acid transaminase (EC 2.6.1.B21)
   note: Also acts on L-isoleucine and L-leucine.; natural substrates
   ids: KEGG R01214; MetaCyc BRANCHED-CHAINAMINOTRANSFERVAL-RXN; SABIO-RK 1446; BRENDA BS356553
3. (3R)-3-hydroxy-4-methylpentanoyl-[acp] + NADP+ = 4-methyl-3-oxopentanoyl-[acp] + NADPH + H+
   enzyme: 3-oxoacyl-[acyl-carrier-protein] reductase (EC 1.1.1.100) [Homo sapiens CBR4, FASN; Mus musculus Cbr4, Fasn; Saccharomyces cerevisiae S288C OAR1, FAS2; Escherichia coli K-12 fabG; Arabidopsis thaliana At1g24360; Bacillus subtilis subsp. subtilis str. 168 fabG]
   note: natural substrates
   ids: MetaCyc RXN-21676
4. (3R)-3-hydroxy-4-methylpentanoyl-[acp] = (2E)-4-methylpent-2-enoyl-[acp] + H2O
   enzyme: 3-hydroxyacyl-[acyl-carrier-protein] dehydratase (EC 4.2.1.59) [Homo sapiens FASN, HTD2; Mus musculus Fasn; Saccharomyces cerevisiae S288C FAS1; Escherichia coli K-12 fabA, fabZ; Arabidopsis thaliana MTHD; Bacillus subtilis subsp. subtilis str. 168 fabZ]
   note: natural substrates
   ids: MetaCyc RXN-21677
5. 5-methylhexanoyl-[acp] + NAD+ = (2E)-4-methylpent-2-enoyl-[acp] + NADH + H+
   enzyme: enoyl-[acyl-carrier-protein] reductase (NADH) (EC 1.3.1.9) [Saccharomyces cerevisiae S288C FAS1; Escherichia coli K-12 fabI; Arabidopsis thaliana MOD1; Bacillus subtilis subsp. subtilis str. 168 fabI]
   note: natural substrates
   ids: MetaCyc RXN-21678
6. 5-methylhexanoyl-[acp] + NADP+ = (2E)-4-methylpent-2-enoyl-[acp] + NADPH + H+
   enzyme: enoyl-[acyl-carrier-protein] reductase (NADPH, Si-specific) (EC 1.3.1.10); enoyl-[acyl-carrier-protein] reductase (NADPH) (EC 1.3.1.104) [Homo sapiens MECR; Mus musculus Mecr; Saccharomyces cerevisiae S288C ETR1; Arabidopsis thaliana At3g45770; Bacillus subtilis subsp. subtilis str. 168 fabL]; enoyl-[acyl-carrier-protein] reductase (NADPH, Re-specific) (EC 1.3.1.39) [Homo sapiens FASN; Mus musculus Fasn]
   note: natural substrates
   ids: MetaCyc RXN-21679
7. 5-methylhexanoyl-[acp] + malonyl-[acp] + H+ = 6-methyl-3-oxoheptanoyl-[acp] + CO2 + soluble [acyl-carrier protein]
   enzyme: beta-ketoacyl-[acyl-carrier-protein] synthase II (EC 2.3.1.179) [Escherichia coli K-12 fabF; Bacillus subtilis subsp. subtilis str. 168 fabF]
   note: natural substrates, generic, protein
   ids: MetaCyc RXN-21680
8. 6-methylheptanoyl-[acp] + malonyl-[acp] + H+ = 8-methyl-3-oxononanoyl-[acp] + CO2 + soluble [acyl-carrier protein]
   enzyme: beta-ketoacyl-[acyl-carrier-protein] synthase II (EC 2.3.1.179) [Escherichia coli K-12 fabF; Bacillus subtilis subsp. subtilis str. 168 fabF]
   note: natural substrates, generic, protein
   ids: MetaCyc RXN-21685
9. 8-methylnonanoyl-[acyl-carrier protein] + malonyl-[acp] + H+ = 1o-methyl-3-oxoundecanoyl-[acp] + CO2 + soluble [acyl-carrier protein]
   enzyme: beta-ketoacyl-[acyl-carrier-protein] synthase II (EC 2.3.1.179) [Escherichia coli K-12 fabF; Bacillus subtilis subsp. subtilis str. 168 fabF]
   note: natural substrates, generic, protein
   ids: MetaCyc RXN-21690
10. 10-methylundecanoyl-[acp] + malonyl-[acp] + H+ = 12-methyl-3-oxotridecanoyl-[acp] + CO2 + soluble [acyl-carrier protein]
   enzyme: beta-ketoacyl-[acyl-carrier-protein] synthase II (EC 2.3.1.179) [Escherichia coli K-12 fabF; Bacillus subtilis subsp. subtilis str. 168 fabF]
   note: natural substrates, generic, protein
   ids: MetaCyc RXN-21695
11. 12-methyltridecanoyl-[acp] + malonyl-[acp] + H+ = 14-methyl-3-oxopentadecanoyl-[acp] + CO2 + soluble [acyl-carrier protein]
   enzyme: beta-ketoacyl-[acyl-carrier-protein] synthase II (EC 2.3.1.179) [Escherichia coli K-12 fabF; Bacillus subtilis subsp. subtilis str. 168 fabF]
   note: natural substrates, generic, protein
   ids: MetaCyc RXN-21701
12. (3R)-3-hydroxy-6-methylheptanoyl-[acp] + NADP+ = 6-methyl-3-oxoheptanoyl-[acp] + NADPH + H+
   enzyme: 3-oxoacyl-[acyl-carrier-protein] reductase (EC 1.1.1.100) [Homo sapiens CBR4, FASN; Mus musculus Cbr4, Fasn; Saccharomyces cerevisiae S288C OAR1, FAS2; Escherichia coli K-12 fabG; Arabidopsis thaliana At1g24360; Bacillus subtilis subsp. subtilis str. 168 fabG]
   note: natural substrates
   ids: MetaCyc RXN-21681
13. (3R)-3-hydroxy-6-methylheptanoyl-[acp] = (2E)-6-methylhept-2-enoyl-[acp] + H2O
   enzyme: 3-hydroxyacyl-[acyl-carrier-protein] dehydratase (EC 4.2.1.59) [Homo sapiens FASN, HTD2; Mus musculus Fasn; Saccharomyces cerevisiae S288C FAS1; Escherichia coli K-12 fabA, fabZ; Arabidopsis thaliana MTHD; Bacillus subtilis subsp. subtilis str. 168 fabZ]
   note: natural substrates
   ids: MetaCyc RXN-21682
14. 6-methylheptanoyl-[acp] + NAD+ = (2E)-6-methylhept-2-enoyl-[acp] + NADH + H+
   enzyme: enoyl-[acyl-carrier-protein] reductase (NADH) (EC 1.3.1.9) [Saccharomyces cerevisiae S288C FAS1; Escherichia coli K-12 fabI; Arabidopsis thaliana MOD1; Bacillus subtilis subsp. subtilis str. 168 fabI]
   note: natural substrates
   ids: MetaCyc RXN-21683
15. 6-methylheptanoyl-[acp] + NADP+ = (2E)-6-methylhept-2-enoyl-[acp] + NADPH + H+
   enzyme: enoyl-[acyl-carrier-protein] reductase (NADPH, Si-specific) (EC 1.3.1.10); enoyl-[acyl-carrier-protein] reductase (NADPH) (EC 1.3.1.104) [Homo sapiens MECR; Mus musculus Mecr; Saccharomyces cerevisiae S288C ETR1; Arabidopsis thaliana At3g45770; Bacillus subtilis subsp. subtilis str. 168 fabL]
   note: natural substrates
   ids: MetaCyc RXN-21684
16. (3R)-3-hydroxy-8-methylnonanoyl-[acp] + NADP+ = 8-methyl-3-oxononanoyl-[acp] + NADPH + H+
   enzyme: 3-oxoacyl-[acyl-carrier-protein] reductase (EC 1.1.1.100) [Homo sapiens CBR4, FASN; Mus musculus Cbr4, Fasn; Saccharomyces cerevisiae S288C OAR1, FAS2; Escherichia coli K-12 fabG; Arabidopsis thaliana At1g24360; Bacillus subtilis subsp. subtilis str. 168 fabG]
   note: natural substrates
   ids: MetaCyc RXN-21686
17. (3R)-3-hydroxy-8-methylnonanoyl-[acp] = (2E)-8-methylnon-2-enoyl-[acp] + H2O
   enzyme: 3-hydroxyacyl-[acyl-carrier-protein] dehydratase (EC 4.2.1.59) [Homo sapiens FASN, HTD2; Mus musculus Fasn; Saccharomyces cerevisiae S288C FAS1; Escherichia coli K-12 fabA, fabZ; Arabidopsis thaliana MTHD; Bacillus subtilis subsp. subtilis str. 168 fabZ]
   note: This enzyme is different from EC 4.2.1.60, since the later is specific for C10 chain length, and is used in the synthesis of unsaturated fatty acids, while this enzyme accepts a broad substrate range and is used in the synthesis of saturated fatty acids.; natural substrates
   ids: MetaCyc RXN-21687
18. 8-methylnonanoyl-[acyl-carrier protein] + NAD+ = (2E)-8-methylnon-2-enoyl-[acp] + NADH + H+
   enzyme: enoyl-[acyl-carrier-protein] reductase (NADH) (EC 1.3.1.9) [Saccharomyces cerevisiae S288C FAS1; Escherichia coli K-12 fabI; Arabidopsis thaliana MOD1; Bacillus subtilis subsp. subtilis str. 168 fabI]
   note: natural substrates, generic, protein
   ids: MetaCyc RXN-21688
19. 8-methylnonanoyl-[acyl-carrier protein] + NADP+ = (2E)-8-methylnon-2-enoyl-[acp] + NADPH + H+
   enzyme: enoyl-[acyl-carrier-protein] reductase (NADPH, Si-specific) (EC 1.3.1.10); enoyl-[acyl-carrier-protein] reductase (NADPH) (EC 1.3.1.104) [Homo sapiens MECR; Mus musculus Mecr; Saccharomyces cerevisiae S288C ETR1; Arabidopsis thaliana At3g45770; Bacillus subtilis subsp. subtilis str. 168 fabL]
   note: natural substrates, generic, protein
   ids: MetaCyc RXN-21689
20. (3R)-3-hydroxy-10-methylundecanoyl-[acp] + NADP+ = 1o-methyl-3-oxoundecanoyl-[acp] + NADPH + H+
   enzyme: 3-oxoacyl-[acyl-carrier-protein] reductase (EC 1.1.1.100) [Homo sapiens CBR4, FASN; Mus musculus Cbr4, Fasn; Saccharomyces cerevisiae S288C OAR1, FAS2; Escherichia coli K-12 fabG; Arabidopsis thaliana At1g24360; Bacillus subtilis subsp. subtilis str. 168 fabG]
   note: natural substrates
   ids: MetaCyc RXN-21691
21. (3R)-3-hydroxy-10-methylundecanoyl-[acp] = (2E)-10-methylundec-2-enoyl-[acp] + H2O
   enzyme: 3-hydroxyacyl-[acyl-carrier-protein] dehydratase (EC 4.2.1.59) [Homo sapiens FASN, HTD2; Mus musculus Fasn; Saccharomyces cerevisiae S288C FAS1; Escherichia coli K-12 fabA, fabZ; Arabidopsis thaliana MTHD; Bacillus subtilis subsp. subtilis str. 168 fabZ]
   note: natural substrates
   ids: MetaCyc RXN-21692
22. 10-methylundecanoyl-[acp] + NAD+ = (2E)-10-methylundec-2-enoyl-[acp] + NADH + H+
   enzyme: enoyl-[acyl-carrier-protein] reductase (NADH) (EC 1.3.1.9) [Saccharomyces cerevisiae S288C FAS1; Escherichia coli K-12 fabI; Arabidopsis thaliana MOD1; Bacillus subtilis subsp. subtilis str. 168 fabI]
   note: natural substrates
   ids: MetaCyc RXN-21693
23. 10-methylundecanoyl-[acp] + NADP+ = (2E)-10-methylundec-2-enoyl-[acp] + NADPH + H+
   enzyme: enoyl-[acyl-carrier-protein] reductase (NADPH, Si-specific) (EC 1.3.1.10); enoyl-[acyl-carrier-protein] reductase (NADPH) (EC 1.3.1.104) [Homo sapiens MECR; Mus musculus Mecr; Saccharomyces cerevisiae S288C ETR1; Arabidopsis thaliana At3g45770; Bacillus subtilis subsp. subtilis str. 168 fabL]
   note: natural substrates
   ids: MetaCyc RXN-21694
24. (3R)-3-hydroxy-12-methyltridecanoyl-[acp] + NADP+ = 12-methyl-3-oxotridecanoyl-[acp] + NADPH + H+
   enzyme: 3-oxoacyl-[acyl-carrier-protein] reductase (EC 1.1.1.100) [Homo sapiens CBR4, FASN; Mus musculus Cbr4, Fasn; Saccharomyces cerevisiae S288C OAR1, FAS2; Escherichia coli K-12 fabG; Arabidopsis thaliana At1g24360; Bacillus subtilis subsp. subtilis str. 168 fabG]
   note: natural substrates
   ids: MetaCyc RXN-21696
25. (3R)-3-hydroxy-12-methyltridecanoyl-[acp] = (2E)-12-methyltridec-2-enoyl-[acp] + H2O
   enzyme: 3-hydroxyacyl-[acyl-carrier-protein] dehydratase (EC 4.2.1.59) [Homo sapiens FASN, HTD2; Mus musculus Fasn; Saccharomyces cerevisiae S288C FAS1; Escherichia coli K-12 fabA, fabZ; Arabidopsis thaliana MTHD; Bacillus subtilis subsp. subtilis str. 168 fabZ]
   note: natural substrates
   ids: MetaCyc RXN-21698
26. 12-methyltridecanoyl-[acp] + NAD+ = (2E)-12-methyltridec-2-enoyl-[acp] + NADH + H+
   enzyme: enoyl-[acyl-carrier-protein] reductase (NADH) (EC 1.3.1.9) [Saccharomyces cerevisiae S288C FAS1; Escherichia coli K-12 fabI; Arabidopsis thaliana MOD1; Bacillus subtilis subsp. subtilis str. 168 fabI]
   note: natural substrates
   ids: MetaCyc RXN-21699
27. 12-methyltridecanoyl-[acp] + NADP+ = (2E)-12-methyltridec-2-enoyl-[acp] + NADPH + H+
   enzyme: enoyl-[acyl-carrier-protein] reductase (NADPH, Si-specific) (EC 1.3.1.10); enoyl-[acyl-carrier-protein] reductase (NADPH) (EC 1.3.1.104) [Homo sapiens MECR; Mus musculus Mecr; Saccharomyces cerevisiae S288C ETR1; Arabidopsis thaliana At3g45770; Bacillus subtilis subsp. subtilis str. 168 fabL]
   note: natural substrates
   ids: MetaCyc RXN-21700
28. 12-methyltridecanoyl-[acp] + H2O = 12-methyltridecanoate + soluble [acyl-carrier protein] + H+
   enzyme: oleoyl-[acyl-carrier-protein] hydrolase (EC 3.1.2.14) [Homo sapiens FASN, OLAH; Mus musculus Fasn, Olah; Saccharomyces cerevisiae S288C FAS1; Escherichia coli K-12 tesA; Arabidopsis thaliana FATA, FATA2]
   note: natural substrates, generic, protein
   ids: MetaCyc RXN-21714
29. (3R)-3-hydroxy-14-methylpentadecanoyl-[acp] + NADP+ = 14-methyl-3-oxopentadecanoyl-[acp] + NADPH + H+
   enzyme: 3-oxoacyl-[acyl-carrier-protein] reductase (EC 1.1.1.100) [Homo sapiens CBR4, FASN; Mus musculus Cbr4, Fasn; Saccharomyces cerevisiae S288C OAR1, FAS2; Escherichia coli K-12 fabG; Arabidopsis thaliana At1g24360; Bacillus subtilis subsp. subtilis str. 168 fabG]
   note: natural substrates
   ids: MetaCyc RXN-21702
30. (3R)-3-hydroxy-14-methylpentadecanoyl-[acp] = (2E)-14-methylpentadec-2-enoyl-[acp] + H2O
   enzyme: 3-hydroxyacyl-[acyl-carrier-protein] dehydratase (EC 4.2.1.59) [Homo sapiens FASN, HTD2; Mus musculus Fasn; Saccharomyces cerevisiae S288C FAS1; Escherichia coli K-12 fabA, fabZ; Arabidopsis thaliana MTHD; Bacillus subtilis subsp. subtilis str. 168 fabZ]
   note: The enzyme is specific for 3-hydroxyacyl-[acyl-carrier protein] derivatives (C12 to C16), and has the highest activity on the C16 derivative.; natural substrates
   ids: MetaCyc RXN-21703
31. 14-methylpentadecanoyl-[acp] + NAD+ = (2E)-14-methylpentadec-2-enoyl-[acp] + NADH + H+
   enzyme: enoyl-[acyl-carrier-protein] reductase (NADH) (EC 1.3.1.9) [Saccharomyces cerevisiae S288C FAS1; Escherichia coli K-12 fabI; Arabidopsis thaliana MOD1; Bacillus subtilis subsp. subtilis str. 168 fabI]
   note: natural substrates
   ids: MetaCyc RXN-21704
32. 14-methylpentadecanoyl-[acp] + NADP+ = (2E)-14-methylpentadec-2-enoyl-[acp] + NADPH + H+
   enzyme: enoyl-[acyl-carrier-protein] reductase (NADPH, Si-specific) (EC 1.3.1.10); enoyl-[acyl-carrier-protein] reductase (NADPH, Re-specific) (EC 1.3.1.39) [Homo sapiens FASN; Mus musculus Fasn]
   note: natural substrates
   ids: MetaCyc RXN-21705
33. 14-methylpentadecanoyl-[acp] + H2O = 14-methylpentadecanoate + soluble [acyl-carrier protein] + H+
   enzyme: oleoyl-[acyl-carrier-protein] hydrolase (EC 3.1.2.14) [Homo sapiens FASN, OLAH; Mus musculus Fasn, Olah; Saccharomyces cerevisiae S288C FAS1; Escherichia coli K-12 tesA; Arabidopsis thaliana FATA, FATA2]
   note: natural substrates, generic, protein
   ids: MetaCyc RXN-21706
34. 3-methyl-2-oxobutanoate + CoA + NAD+ = 2-methylpropanoyl-CoA + CO2 + NADH + H+
   enzyme: pyruvate dehydrogenase system (EC 1.2.1.104); branched-chain alpha-keto acid dehydrogenase system (EC 1.2.1.25); 3-methyl-2-oxobutanoate dehydrogenase (2-methylpropanoyl-transferring) (EC 1.2.4.4) [Homo sapiens BCKDHA, BCKDHB; Mus musculus Bckdha, Bckdhb; Arabidopsis thaliana At1g21400, At5g09300, BCDH BETA1, DIN4; Bacillus subtilis subsp. subtilis str. 168 bfmBAA, bfmBAB]; [3-methyl-2-oxobutanoate dehydrogenase (acetyl-transferring)] kinase (EC 2.7.11.4) [Homo sapiens BCKDK; Mus musculus Bckdk]
   note: multi-step reaction   possibly identical to branched-chain alpha-keto acid dehydrogenase complex (see R01701+R02662+R07618); natural substrates, multi-step reaction
   ids: KEGG R01210; MetaCyc 1.2.1.25-RXN; SABIO-RK 1443; BRENDA BR36775
Gene names in square brackets are Swiss-Prot proteins with that EC number.

Pathway: even iso-branched-chain fatty acid biosynthesis (MetaCyc pathway; reactions matched in BKMS-react)